PFAS (SBML model, repository rivm-syso/pfasPBK)

Organism: Primates

Compartments: Lung (size 0.49) ; Trans (size 1e-07); Sc (size 1) ; Ve (size 0.000767091); Skin (size 0.0972) ; Ven_Plas (size 1.82756) ; Art_Plas (size 1.16844) ; Gut (size 1.197) ; Liv (size 1.82) ; Fat (size 14.98) ; Kid (size 0.28) ; Fil (size 0.028); Delay (size 1); Urine (size 1) ; Rest (size 36.9118) 

Species
- Alung [Lung]: initial 0
- Atrans [Trans]: initial 0
- Asc [Sc]: initial 0
- Ave [Ve]: initial 0
- ASk [Skin]: initial 0
- AVen_Plas [Ven_Plas]: initial 0
- AArt_Plas [Art_Plas]: initial 0
- AG [Gut]: initial 0
- AL [Liv]: initial 0
- AF [Fat]: initial 0
- AK [Kid]: initial 0
- Afil [Fil]: initial 0
- Adelay [Delay]: initial 0
- Aurine [Urine]: initial 0
- AR [Rest]: initial 0

Reactions
1. _J0: Asc [Sc] <=> Atrans [Trans]
   rate = 2 * CLsc * Asc / Vsc
2. _J1: Atrans [Trans] <=> Ave [Ve]
   rate = 2 * CLve * Atrans / 1e-07 / Kscve
3. _J2: Atrans [Trans] <=> Asc [Sc]
   rate = 2 * CLsc * Atrans / 1e-07
4. _J3: Ave [Ve] <=> Atrans [Trans]
   rate = 2 * CLve * Ave / Vve
5. _J4: Ave [Ve] <=> ASk [Skin]
   rate = CLcell * Ave / Vve / Kver
6. _J5: Alung [Lung] <=> AArt_Plas [Art_Plas]
   rate = QCP * Alung / (Valv * Pab + Vlun)
7. _J6: AArt_Plas [Art_Plas] <=> AG [Gut]
   rate = QG * AArt_Plas / VArt_Plas
8. _J7: AArt_Plas [Art_Plas] <=> AL [Liv]
   rate = QL * AArt_Plas / VArt_Plas
9. _J8: AArt_Plas [Art_Plas] <=> AF [Fat]
   rate = QF * AArt_Plas / VArt_Plas
10. _J9: AArt_Plas [Art_Plas] <=> AK [Kid]
   rate = QK * AArt_Plas / VArt_Plas
11. _J10: AArt_Plas [Art_Plas] <=> Afil [Fil]
   rate = Qfil * AArt_Plas / VArt_Plas
12. _J11: AArt_Plas [Art_Plas] <=> AR [Rest]
   rate = QR * AArt_Plas / VArt_Plas
13. _J12: AArt_Plas [Art_Plas] <=> ASk [Skin]
   rate = QSk * AArt_Plas / VArt_Plas
14. _J13: AG [Gut] <=> AL [Liv]
   rate = QG * FreeG * AG / VG
15. _J14: Afil [Fil] <=> AK [Kid]
   rate = Tm * Afil / Vfil / (Kt + Afil / Vfil)
16. _J15: Afil [Fil] <=> Adelay [Delay]
   rate = Qfil * Afil / Vfil
17. _J16: Adelay [Delay] <=> Aurine [Urine]
   rate = kurine * Adelay
18. _J17: AL [Liv] <=> AVen_Plas [Ven_Plas]
   rate = (QL + QG) * FreeL * AL / VL
19. _J18: AF [Fat] <=> AVen_Plas [Ven_Plas]
   rate = QF * FreeF * AF / VF
20. _J19: AK [Kid] <=> AVen_Plas [Ven_Plas]
   rate = QK * FreeK * AK / VK
21. _J20: AR [Rest] <=> AVen_Plas [Ven_Plas]
   rate = QR * FreeR * AR / VR
22. _J21: ASk [Skin] <=> AVen_Plas [Ven_Plas]
   rate = QSk * FreeSk * ASk / VSk
23. _J22: AVen_Plas [Ven_Plas] <=> Alung [Lung]
   rate = QCP * AVen_Plas / VVen_Plas

Rules and equations
- Lung = Vlun
- Ve = Vve
- Skin = VSk
- Ven_Plas = VVen_Plas
- Art_Plas = VArt_Plas
- Gut = VG
- Liv = VL
- Fat = VF
- Kid = VK
- Fil = Vfil
- Rest = VR
- kurine = kurinec * BW^(-0.25)
- SkinTarea = 9.1 * (BW * 1000)^0.666
- Kscve = (1 - ffatve + ffatve * 10^logP) / (1 - ffatsc + ffatsc * 10^logP)
- Kver = (1 - ffatbl + ffatbl * 10^logP) / (1 - ffatepi + ffatepi * 10^logP)
- Pab = 1 / 10^(6.96 - 1.04 * log10(VP) - 0.533 * logP - 0.00495 * MW)
- FreeL = Free / PL
- FreeF = Free / PF
- FreeK = Free / PK
- FreeSk = Free / PSk
- FreeR = Free / PR
- FreeG = Free / PG
- FreeLun = Free / PLun
- QC = QCC * BW^0.75
- QCP = QC * (1 - Htc)
- QL = QLC * QCP
- QF = QFC * QCP
- QK = QKC * QCP
- Qfil = 0.2 * QK
- QG = QGC * QCP
- QSk = QSkC * QCP
- QR = QCP - QL - QF - QK - QG - QSk
- Qbal = QCP - (QR + QL + QF + QK + QG + QSk)
- VL = VLC * BW
- VF = VFC * BW
- VK = VKC * BW
- Vfil = VfilC * BW
- VG = VGC * BW
- VPlas = VPlasC * BW
- VArt_Plas = 0.39 * VPlas
- VVen_Plas = 0.61 * VPlas
- VSk = Skinarea * Skinthickness / 1000
- Vlun = VlunC * BW
- VR = 0.84 * BW - VL - VF - VK - Vfil - VG - VPlas - VSk - Vlun
- VT = 0.007 * BW
- VFRC = 0.03 * BW
- Valv = VFRC + 0.5 * VT
- Vbal = 0.84 * BW - (VL + VF + VK + Vfil + VG + VPlas + VSk + Vlun)
- Vsurf = fss * SkinTarea * hsurf / 1000
- Vsc = fss * SkinTarea * hsc / 1000
- Vve = fss * SkinTarea * hve / 1000
- Tm = Tmc * BW^0.75
- CLsc = 24 * Kpsc * fss * SkinTarea / 1000
- CLve = 24 * Kpve * fss * SkinTarea / 1000
- CLcell = 24 * Kpcell * fss * SkinTarea / 1000

Parameters
BW = 70 10^3 gram; QCC = 300 litre 86400*10^1 second^-1 10^3 gram^-0.75; QFC = 0.052; QLC = 0.069; QKC = 0.175; QSkC = 0.058; QGC = 0.181; VLC = 0.026; VFC = 0.214; VKC = 0.004; VfilC = 0.0004; VGC = 0.0171
VlunC = 0.007; VPlasC = 0.0428; Htc = 0.44; Skinarea = 972 10^-2 metre^2; Skinthickness = 0.1 10^-2 metre; fss = 0.005; hsurf = 0.01 10^-2 metre; hsc = 0.0015 10^-2 metre; hve = 0.01 10^-2 metre; hcell = 5e-05 10^-2 metre; ffatsc = 0.05; ffatve = 0.02
ffatepi = 0.02; ffatbl = 0.007; Kpcell = 0.93 10^-2 metre 3600*10^1 second^-1; MW = 414.07 gram mole^-1; logP = 4.81; VP = 2.34; Tmc = 144000; Kt = 55; kurinec = 0.0072; Free = 0.02; Biotransformation = 0.003; PL = 2.2
PF = 0.04; PK = 1.05; PSk = 0.1; PR = 0.12; PG = 0.05; PLun = 1.27; Kpsc = 8.8e-05; Kpve = 8.8e-05